mercuric perchlorate
Mus musculus, Comparative Toxicogenomics Database, MeSH C054683

Interactions in context:
- [Zinc binds to MT1 protein] which binds to mercuric perchlorate (PMID 15606775)
